MNXR131751: reaction in the MetaNetX namespace

Reaction: diphosphate (MNXM11) + 3-Oxo-2-(2'-pentenyl)-cyclopentane-1-hexanoyl-CoA (MNXM166230) + AMP (MNXM728294) = 3-Oxo-2-(2'-pentenyl)-cyclopentane-1-hexanoic acid (MNXM166229) + ATP (MNXM3) + CoA (MNXM727276)
Not balanced or not checked.
Compounds:
- diphosphate (MNXM11; chebi:33019), HO7P2, charge -3, SMILES [H]OP(=O)([O-])OP(=O)([O-])[O-]
- 3-Oxo-2-(2'-pentenyl)-cyclopentane-1-hexanoyl-CoA (MNXM166230; sabiorkM:28372)
- AMP (MNXM728294; chebi:456215), C10H12N5O7P, charge -2, SMILES NC1=NC=NC2=C1N=CN2[C@@H]1O[C@H](COP(=O)([O-])[O-])[C@@H](O)[C@H]1O
- 3-Oxo-2-(2'-pentenyl)-cyclopentane-1-hexanoic acid (MNXM166229; sabiorkM:28373)
- ATP (MNXM3; chebi:30616), C10H12N5O13P3, charge -4, SMILES NC1=NC=NC2=C1N=CN2[C@@H]1O[C@H](COP(=O)([O-])OP(=O)([O-])OP(=O)([O-])[O-])[C@@H](O)[C@H]1O
- CoA (MNXM727276; chebi:57287), C21H32N7O16P3S, charge -4, SMILES CC(C)(COP(=O)([O-])OP(=O)([O-])OC[C@H]1O[C@@H](N2C=NC3=C2N=CN=C3N)[C@H](O)[C@@H]1OP(=O)([O-])[O-])[C@@H](O)C(=O)NCCC(=O)NCCS
EC numbers: 6.2.1

The same reaction in each source database:
- SABIO-RK 13102: ATP + Coenzyme A + 3-Oxo-2-(2'-pentenyl)-cyclopentane-1-hexanoic acid = Diphosphate + AMP + 3-Oxo-2-(2'-pentenyl)-cyclopentane-1-hexanoyl-CoA
